EC 4.1.1.15: glutamate decarboxylase (BRENDA) (part 8 of 9)
Reaction: L-glutamate = 4-aminobutanoate + CO2

Grassini, G.; Pennacchietti, E.; Cappadocio, F.; Occhialini, A.; De Biase, D. Biochemical and spectroscopic properties of Brucella microti glutamate decarboxylase, a key component of the glutamate-dependent acid resistance system (2015), FEBS open bio, 5, 209-218 .
Organisms: Brucella microti, Brucella microti CCM 4915
Protein: gadB (C7LHI0) [Brucella microti, Brucella microti CCM 4915]
Natural substrates and products: L-glutamate -> 4-aminobutanoate + CO2 [Brucella microti, Brucella microti CCM 4915]
Cofactors: pyridoxal 5'-phosphate [Brucella microti]
Metals and ions: Cl- (enzyme BmGadB has the necessary structural requirements for the binding of activating chloride ions at acidic pH and for the closure of its active site at neutral pH) [Brucella microti]
KM: Michaeli-Menten kinetics [Brucella microti]; 2.68 mM for L-glutamate (pH 4.6, 25°C, recombinant enzyme) [Brucella microti]
kcat: 17.88 s-1 for L-glutamate (pH 4.6, 25°C, recombinant enzyme) [Brucella microti]
kcat/KM: 6.66 mM-1 s-1 for L-glutamate (pH 4.6, 25°C, recombinant enzyme) [Brucella microti]
Function: evolution (Brucella microti belongs to a group of atypical brucellae that possess functional gadB and gadC genes, unlike the most well-known classical Brucella species, which include important human pathogens) [Brucella microti]; enzyme BmGadB has the necessary structural requirements for the binding of activating chloride ions at acidic pH and for the closure of its active site at neutral pH. BmGadB does not undergo membrane recruitment at acidic pH. For this enzyme to be functional in the glutamate-dependent acid resistance system (GDAR), some structural features must be preserved. The active form of BmGadB has internal aldimine protonated on the imine nitrogen, a pre-requisite for being catalytically competent [Brucella microti]; physiological function (glutamate decarboxylase is a key component of the glutamate-dependent acid resistance system in Brucella microti. The glutamate-dependent acid resistance system (GDAR) is the most efficient molecular system in conferring protection from acid stress, structural overview) [Brucella microti]
Localisation: cytoplasm [Brucella microti]; BmGadB does not undergo membrane recruitment at acidic pH, effect of pH on the subcellular localization of BmGadB, overview [Brucella microti]
Subunits: homohexamer (6 x 52000, recombinant enzyme, SDS-PAGE) [Brucella microti]; at acidic pH, when the enzyme is maximally active, BmGadB is a hexamer [Brucella microti]
Molecular weight: 307400 Da (recombinant enzyme, gel filtration at pH 4.6) [Brucella microti]
pH optimum: 4.6 (assay at) [Brucella microti]
pH range: sigmoidal pH-dependence curve. Enzyme BmGadB displays its maximal activity at low pH, but only up to pH 4.5. At pH 5.0 the enzyme exhibits 50% of the activity measured at pH 3.8-4.5 and activity becomes undetectable at a pH higher than pH 5.6. In the range of pH 3.8-5.3 BmGadB is 1.5-3 times more active when chloride ions are present [Brucella microti]
Temperature optimum: 25 °C (assay at) [Brucella microti]
Cloning: gene gadB, recombinant expression of His-tagged enzyme in Escherichia coli strain BL21(DE3), that lacks endogenous GAD enzyme activity. The Escherichia coli strain Gad-negative phenotype might arise either from the single nucleotide polymorphisms detected in the promoter region of gadA (at position -50 relative to the transcription start site) and gadB (at position -190 relative to the transcription start site) genes or from reduced activity/expression of the transcriptional regulators necessary to trigger the expression of the GDAR system [Brucella microti]
Names used: BmGadB [Brucella microti]; BMI_II334 [Brucella microti]; GAD [Brucella microti]; GadB [Brucella microti]

Shin, S.M.; Kim, H.; Joo, Y.; Lee, S.J.; Lee, Y.J.; Lee, S.J.; Lee, D.W. Characterization of glutamate decarboxylase from Lactobacillus plantarum and its C-terminal function for the pH dependence of activity (2014), J. Agric. Food Chem., 62, 12186-12193 .
Organisms: Lactiplantibacillus plantarum subsp. plantarum, Lactiplantibacillus plantarum subsp. plantarum ATCC 14917 / JCM 1149 / CGMCC 1.2437
Protein: D7VEX3 [Lactiplantibacillus plantarum subsp. plantarum, Lactiplantibacillus plantarum subsp. plantarum ATCC 14917 / JCM 1149 / CGMCC 1.2437]
Natural substrates and products: L-glutamate -> 4-aminobutanoate + CO2 [Lactiplantibacillus plantarum subsp. plantarum, Lactiplantibacillus plantarum subsp. plantarum ATCC 14917 / JCM 1149 / CGMCC 1.2437]
Cofactors: pyridoxal 5'-phosphate [Lactiplantibacillus plantarum subsp. plantarum]
KM: Michaelis-Menten kinetics [Lactiplantibacillus plantarum subsp. plantarum]; 22.8 mM for L-glutamate (pH 5.0, 37°C, recombinant wild-type enzyme) [Lactiplantibacillus plantarum subsp. plantarum]; 33.8 mM for L-glutamate (pH 5.0, 37°C, recombinant enzyme mutant DELTA11) [Lactiplantibacillus plantarum subsp. plantarum]; 122.1 mM for L-glutamate (pH 7.0, 37°C, recombinant wild-type enzyme) [Lactiplantibacillus plantarum subsp. plantarum]; 137.1 mM for L-glutamate (pH 7.0, 37°C, recombinant enzyme mutant DELTA11) [Lactiplantibacillus plantarum subsp. plantarum]
kcat: 0.015 s-1 for L-glutamate (pH 7.0, 37°C, recombinant wild-type enzyme) [Lactiplantibacillus plantarum subsp. plantarum]; 0.485 s-1 for L-glutamate (pH 7.0, 37°C, recombinant enzyme mutant DELTA11) [Lactiplantibacillus plantarum subsp. plantarum]; 21.75 s-1 for L-glutamate (pH 5.0, 37°C, recombinant wild-type enzyme) [Lactiplantibacillus plantarum subsp. plantarum]; 40.25 s-1 for L-glutamate (pH 5.0, 37°C, recombinant enzyme mutant DELTA11) [Lactiplantibacillus plantarum subsp. plantarum]
kcat/KM: 0.00012 mM-1 s-1 for L-glutamate (pH 7.0, 37°C, recombinant wild-type enzyme) [Lactiplantibacillus plantarum subsp. plantarum]; 0.0035 mM-1 s-1 for L-glutamate (pH 7.0, 37°C, recombinant enzyme mutant DELTA11) [Lactiplantibacillus plantarum subsp. plantarum]; 0.954 mM-1 s-1 for L-glutamate (pH 5.0, 37°C, recombinant wild-type enzyme) [Lactiplantibacillus plantarum subsp. plantarum]; 1.19 mM-1 s-1 for L-glutamate (pH 5.0, 37°C, recombinant enzyme mutant DELTA11) [Lactiplantibacillus plantarum subsp. plantarum]
Function: the GAD C-terminal region (Ile454-Thr468) plays an important role in the pH dependence of catalysis. Homology modeling of GAD [Lactiplantibacillus plantarum subsp. plantarum]
Variants: generation of C-terminally truncated (DELTA3 and DELTA11 residues) mutants, their enzyme activities are compared with that of the wild-type enzyme at different pH values. Unlike the wild-type GAD, the mutants show pronounced catalytic activity in a broad pH range of 4.0-8.0, suggesting that the C-terminal region is involved in the pH dependence of GAD activity [Lactiplantibacillus plantarum subsp. plantarum]
pH optimum: 5 [Lactiplantibacillus plantarum subsp. plantarum]
Temperature optimum: 40 °C [Lactiplantibacillus plantarum subsp. plantarum]
Temperature range: 30-60 °C (over 60% activity within this range) [Lactiplantibacillus plantarum subsp. plantarum]
Thermal stability: 70-90 °C (the recombinant enzyme with a thermal half-life of 46 min at 90°C retains approximately 70% of initial activity after incubation at 70°C for 9 h, whereas the enzyme is rapidly inactivated at 100°C) [Lactiplantibacillus plantarum subsp. plantarum]; 90 °C (irreversible thermal unfolding of the purified recombinant detagged enzyme) [Lactiplantibacillus plantarum subsp. plantarum]
Cloning: gene gadB, sequence comparisons, recombinant expression of N-terminally His6-tagged wild-type and mutant enzymes in Escherichia coli strain BL21(DE3). The expression level of both truncated mutants in Escherichia coli at 25°C is much higher than that at 37°C [Lactiplantibacillus plantarum subsp. plantarum]
Purification: recombinant His-tagged wild-type and mutant enzymes from Escherichia coli strain BL21(DE3) by nickel affinity chromatography, tag cleavage through thrombin, and dialysis, followed by gel filtration [Lactiplantibacillus plantarum subsp. plantarum]
Names used: GAD [Lactiplantibacillus plantarum subsp. plantarum]; GadB [Lactiplantibacillus plantarum subsp. plantarum]

Fan, L.Q.; Li, M.W.; Qiu, Y.J.; Chen, Q.M.; Jiang, S.J.; Shang, Y.J.; Zhao, L.M. Increasing thermal stability of glutamate decarboxylase from Escherichia coli by site-directed saturation mutagenesis and its application in GABA production (2018), J. Biotechnol., 278, 1-9 .
Organisms: Escherichia coli
Protein: gadB (A5YKJ2)
Natural substrates and products: L-glutamate -> 4-aminobutanoate + CO2
Cofactors: pyridoxal 5'-phosphate
Function: three-dimensional enzyme structure analysis, homology modeling using the crystal structure of homohexameric GadB at low pH, PDB ID 1pmm
Variants: application of site-directed saturation mutagenesis of the N-terminal residues of GadB from Escherichia coli to improve its thermostability. Among the mutants tested, M6 is the most thermostable one; Q5I/V6D/T7Q (mutant M6, site-directed mutagenesis, the mutant shows higher thermostability, with a 5.6times (560%) increase in half-life value at 45°C, 8.7°C rise in melting temperature (Tm) and a 14.3°C rise in the temperature at which 50% of the initial activity remained after 15 min incubation (T15/50), compared to wild-type enzyme. The induced new hydrogen bonds in the same polypeptide chain or between polypeptide chains in Escherichia coli GadB homohexamer may be responsible for the improved thermostability. Increased thermostability contributes to increased GABA conversion ability. After 12 h conversion of 3 mol/l glutamate, 297 g/l GABA is produced and 95% mole conversion rate is catalyzed by mtant M6 whole cells while those by wild-type GAD are 273.5 g/L and 86.2%, respectively); Q5N/V6Y/T7V (mutant M1, site-directed mutagenesis, the mutant shows improved thermostability and increased activity compared to the wild-type enzyme); Q5Y/V6R/T7K (mutant M8, site-directed mutagenesis, the mutant shows improved thermostability and increased activity compared to the wild-type enzyme)
Subunits: homohexamer; three-dimensional enzyme structure analysis
pH optimum: 3.8 (assay at)
Temperature optimum: 30 °C (assay at)
Thermal stability: 40 °C (after 12 h incubation at 40°C, the residual activity of mutants M1, M6 and M8 is 52.05%, 65.08% and 30.2%, respectively, about 4.16, 5.2 and 2.4fold that of wild-type GadB (12.5%)); 45 °C (half-life of recombinant wild-type GadB is 24.24 min, while the half-lives of mutants M1, M6 and M8 are 128.84 min, 160.45 min and 126.03 min, respectively. The half-lives of M1, M6 and M8 are 5.32, 6.62 and 5.20fold that of the wild-type enzyme); 50-60 °C (after 12 h incubation at 50°C and 60°C, the residual activity of wild-type GadB is 12.5% and 9.0%, respectively. The residual activity of mutants M1, M6 and M8 is 35.16% and 27.17%, 38.10% and 33.25%, 27.19% and 24.39%, respectively, which is at least 2fold higher than that of wild-type GadB); 100 °C (boiling for 5 min inactivates the enzyme)
Cloning: gene gadB, recombinant expression of His-tagged wild-type and mutant enzymes in Escherichia coli strain BL21(DE3), subcloning in Escherichia coli strain DH5alpha
Purification: recombinant His-tagged wild-type and mutant enzymes from Escherichia coli strain BL21(DE3) by nickel affinity chromatography and desalting gel filtration, to over 90% purity
Names used: GadB

Yang, S.; Lin, Q.; Lu, Z.-X.; Lu, F.-X.; Bie, X.-M.; Zou, X.-K.; Sun, L.-J. Characterization of a novel glutamate decarboxylase from Streptococcus salivarius ssp. thermophilus Y2 (2008), J. Chem. Technol. Biotechnol., 83, 855-861 .
Organisms: Streptococcus thermophilus, Streptococcus thermophilus DSM 20617
Protein: gadB (Q0GE18) (i.e. Streptococcus thermophilus) [Streptococcus thermophilus, Streptococcus thermophilus DSM 20617]
Natural substrates and products: L-glutamate => 4-aminobutanoate + CO2 [Streptococcus thermophilus, Streptococcus thermophilus DSM 20617]
Substrates and products: L-glutamate => 4-aminobutanoate + CO2 (irreversible alpha-decarboxylation of L-glutamate) [Streptococcus thermophilus, Streptococcus thermophilus DSM 20617]; the enzyme is highly substrate specific. No activity with D-glutamate and no activity with L-Asp, L-Ser, L-His, Gly, L-Thr, L-Ala, L-Arg, L-Tyr, L-Cys, L-Val, L-Met, L-Trp, L-Phe, L-Ile, L-Leu, L-Lys, and L-Pro [Streptococcus thermophilus, Streptococcus thermophilus DSM 20617]
Cofactors: pyridoxal 5'-phosphate [Streptococcus thermophilus]
Metals and ions: BaCl2 (activates to 122.5% at 5 mM) [Streptococcus thermophilus]; MgCl2 (98.7% of control activity at 5 mM) [Streptococcus thermophilus]; NaCl (101.6% of control activity at 5 mM) [Streptococcus thermophilus]
Inhibitors (-): AgNO3 (complete inhibition at 5 mM) [Streptococcus thermophilus]; CaCl2 (95.4% remaining activity at 5 mM) [Streptococcus thermophilus]; CoCl2 (37.9% remaining activity at 5 mM; 62.1% inhibition at 5 mM) [Streptococcus thermophilus]; CuSO4 (92.4% inhibition at 5 mM) [Streptococcus thermophilus]; FeSO4 (91.9% inhibition at 5 mM) [Streptococcus thermophilus]; KCl (5.8% inhibition at 5 mM; 94.2% remaining activity at 5 mM) [Streptococcus thermophilus]; LiCl (6.1% inhibition at 5 mM; 93.9% remaining activity at 5 mM) [Streptococcus thermophilus]; MnSO4 (87.9% inhibition at 5 mM) [Streptococcus thermophilus]; Na2SO4 (9.8% inhibition at 5 mM) [Streptococcus thermophilus]; ZnSO4 (80.4% inhibition at 5 mM) [Streptococcus thermophilus]
KM: Lineweaver-Burk plots [Streptococcus thermophilus]; 2.3 mM for L-glutamate (pH 4.0, 55°C) [Streptococcus thermophilus]
Specific activity: 103.5 µmol/min/mg (purified native enzyme, pH 4.0, 55°C) [Streptococcus thermophilus]
Function: physiological function (gamma-aminobutyric acid with several physiological functions is biosynthesized via the irreversible alpha-decarboxylation of L-glutamate catalysed by glutamate decarboxylase (GAD). Streptococcus salivarius ssp. thermophilus is widely applied to the dairy) [Streptococcus thermophilus]
Subunits: homodimer (2 * 46850, SDS-PAGE) [Streptococcus thermophilus]; the N-terminal amino acid sequence of GAD is NH2-MNEKLFREI [Streptococcus thermophilus]
Molecular weight: 103570 Da (gel filtration) [Streptococcus thermophilus]
pH optimum: 4 [Streptococcus thermophilus]
Temperature optimum: 55 °C [Streptococcus thermophilus]
Cloning: gene gadB, DNA and amino acid sequence determination and analysis, sequence comparisons, recombinant expression in Escherichia coli strain BL21(DE3) [Streptococcus thermophilus]
Purification: native enzyme GAD 22fold by ammonium sulfate fractionation, dialysis, precipitation in N-methylpiperazine, anion exchange and hydrophobic interaction chromatography, and gel filtration [Streptococcus thermophilus]
Names used: GAD [Streptococcus thermophilus]

Dinh, T.; Ho, N.; Kang, T.; Mcdonald, K.; Won, K. Salt-free production of gamma-aminobutyric acid from glutamate using glutamate decarboxylase separated from Escherichia coli (2014), J. Chem. Technol. Biotechnol., 89, 1432-1436 .
Organisms: Escherichia coli
Protein: gadB (P69910)
Natural substrates and products: L-glutamate -> 4-aminobutanoate + CO2
Substrates and products: L-glutamate -> 4-aminobutanoate + CO2
Cofactors: pyridoxal 5'-phosphate dependent on
Activators (+): when commercial cation-exchange resins as solid acids, Amberlyst 15 and Amberlite IRC86, are simply added to the reaction medium, the conversion improves from 13% to 67% without salt formation. Even when water is used as the reaction medium, acidic ion-exchange resins enhance the reaction conversion significantly
Function: malfunction at pH values above pH 6.0, GAD is inactive due to conformational change of the hexameric enzyme at its N- and C-termini from acidic to neutral pH. Especially, His465 at the C-terminus of the enzyme together with Glu89 are demonstrated to be involved in the conformational change in a cooperative manner
Variants: GABA is produced from glutamate through decarboxylation catalyzed by the recombinant glutamate decarboxylase (GAD) expressed in Escherichia coli strain BL21(DE3), the GAD-catalyzed reaction is conducted in 0.2 mol/l sodium acetate buffer (pH 4.6) with 1 mol/l monosodium glutamate at 37°C, optimization of GABA production method, overview. When commercial cation-exchange resins as solid acids are simply added to the reaction medium, the conversion improves from 13% to 67% without salt formation. Even when water is used as the reaction medium, acidic ion-exchange resins enhance the reaction conversion significantly. In a salt-free manner, acidic resins suppress the pH rise during the reaction so that they can enhance the reaction conversion. In addition, they can be recovered and reused easily after the reaction. Heterogeneous solid acids make the GABA production processmore economical and eco-friendly Escherichia coli
Subunits: homohexamer
Temperature optimum: 37 assay at
Cloning: gene gadB, recombinant expression in Escherichia coli strain BL21(DE3), subcloning in Escherichia coli strain DH5alpha Escherichia coli
Names used: GAD; GadB; GADbeta
pH Optimum: 4.6 assay at
pH Range: 3.5 5.5 GAD is active in the range pH 3.5 to pH 5.5 with optimal pH at 4.6, inactive above pH 6.0

Dinh, T.; Jang, N.; Mcdonald, K.; Won, K. Cross-linked aggregation of glutamate decarboxylase to extend its activity range toward alkaline pH (2015), J. Chem. Technol. Biotechnol., 90, 2100-2105 .
Organisms: Escherichia coli
Protein: gadB (P69910)
Natural substrates and products: L-glutamate -> 4-aminobutanoate + CO2
Substrates and products: L-glutamate -> 4-aminobutanoate + CO2 (alpha-decarboxylation)
Cofactors: pyridoxal 5'-phosphate (dependent on)
Function: pH rise caused by the reaction inactivates the enzyme catalyst, which is active only under acidic conditions, and consequently leads to low reaction conversions. Cross-linked aggregation method is used in order to extend the active range of GAD toward alkaline pH
Variants: cross-linked aggregation method is used in order to extend the active range of GAD toward alkaline pH. Cross-linked aggregation activate GAD even at neutral and alkaline pH values. It is a useful method capable of facilitating recovery and reuse of the enzyme as well as increasing the reaction conversion by extending the active pH range of GAD. GAD from Escherichia coli is prepared as cross-linked enzyme aggregate (CLEA) in which the enzyme is precipitated using ammonium sulfate (60% saturation) and then cross-linked with glutaraldehyde (2%) in sodium acetate buffer (0.2 mol/l, pH 4.6). The cross-linked aggregation extends an active pH-range of GAD from pH 5.5 up to pH 8.0. As a result, the reaction conversion of 1 mol/l monosodium L-glutamate into GABA is improved from 13% to 22%. Moreover, the CLEA of GAD is easily recovered after the reaction and reused retaining over 95% of its initial activity during the first four cycles and over 60% activity at the 10th cycle. Method evaluation and optimization, overview
pH optimum: 4.6 (assay at)
pH range: pH rise caused by the reaction inactivates the enzyme catalyst, which is active only under acidic conditions, and consequently leads to low reaction conversions
Temperature optimum: 37 °C (assay at)
Cloning: gene gadB, recombinant expression in Escherichia coli strain BL21(DE3)
Purification: recombinant enzyme from Escherichia coli strain BL21(DE3) partially by ammonium sulfate fractionation
Names used: GAD; GadB; GADbeta

Chang, C.; Zhang, J.; Ma, S.; Wang, L.; Wang, D.; Zhang, J.; Gao, Q. Purification and characterization of glutamate decarboxylase from Enterococcus raffinosus TCCC11660 (2017), J. Ind. Microbiol. Biotechnol., 44, 817-824 .
Organisms: Enterococcus raffinosus, Enterococcus raffinosus TCCC11660 / CGMCC 5584
Protein: olated from Chinese traditional pickled vegetables [Enterococcus raffinosus, Enterococcus raffinosus TCCC11660 / CGMCC 5584]
Natural substrates and products: L-glutamate => 4-aminobutanoate + CO2 [Enterococcus raffinosus, Enterococcus raffinosus TCCC11660 / CGMCC 5584]; Enterococcus raffinosus strain TCCC11660 has a strong intrinsic GAD activity and shows a high yield of GABA production [Enterococcus raffinosus, Enterococcus raffinosus TCCC11660 / CGMCC 5584]
Substrates and products: enzyme GAD has a very high substrate specificity. No activity with L-glutamine, L-aspartic acid, L-arginine, L-cysteine, L-alanine, L-glycine, L-histidine, L-lysine, L-methionine, L-valine, L-phenylalanine, L-isoleucine, L-leucine, L-threonine, L-tryptophan, L-tyrosine, L-serine and L-proline. The protein also does not convert D-glutamic acid, indicating that it is strongly enantioselective as well [Enterococcus raffinosus, Enterococcus raffinosus TCCC11660 / CGMCC 5584]
Cofactors: pyridoxal 5'-phosphate [Enterococcus raffinosus]
Metals and ions: Mg2+ (activates at 5 mM) [Enterococcus raffinosus]; Mo6+ (activates at 5 mM) [Enterococcus raffinosus]; no effects by Ca2+, Al3+, Na+, or Mn2+ at 5 mM [Enterococcus raffinosus]
Inhibitors (-): Co2+ (about 70% inhibition of at 5 mM) [Enterococcus raffinosus]; Cu2+ (about 60% inhibition of at 5 mM) [Enterococcus raffinosus]; Fe2+ (over 80% inhibition of at 5 mM) [Enterococcus raffinosus]; Zn2+ (about 80% inhibition of at 5 mM) [Enterococcus raffinosus]
KM: 5.26 mM for L-glutamate (pH 4.6, 45°C) [Enterococcus raffinosus]
Specific activity: 21.7 µmol/min/mg (purified native enzyme, pH 4.6, 45°C) [Enterococcus raffinosus]
Function: physiological function (the GAD system is the most important system for acid resistance in various microorganisms. GAD also acts as the only enzyme that catalyzes L-glutamate decarboxylation to gamma-aminobutyric acid (GABA)) [Enterococcus raffinosus]
Subunits: homodimer (2 * 55000, SDS-PAGE) [Enterococcus raffinosus]
Molecular weight: 110000 Da (gel filtration) [Enterococcus raffinosus]
pH optimum: 4.6 [Enterococcus raffinosus]
pH range: 3.5-6 (activity range, profile overview) [Enterococcus raffinosus]
Temperature optimum: 45 °C [Enterococcus raffinosus]
Temperature range: 30-75 °C (and below 30°C, activity range, profile overview) [Enterococcus raffinosus]
Thermal stability: 30-40 °C (purified native enzyme, pH 4.6, over 95% activity remaining after 5 h) [Enterococcus raffinosus]; 50 °C (purified native enzyme, pH 4.6, over 85% activity remaining after 5 h) [Enterococcus raffinosus]; 70 °C (purified native enzyme, pH 4.6, high loss of activity after 1 h, inactivation after 1.5 h) [Enterococcus raffinosus]; 80 °C (purified native enzyme, pH 4.6, inactivation after 1 h) [Enterococcus raffinosus]
Purification: native enzyme 32.3fold by ultrafiltration and ammonium sulfate fractionation, followed by ion exchange chromatography and gel filtration [Enterococcus raffinosus]
Names used: GAD [Enterococcus raffinosus]

Sa, H.D.; Park, J.Y.; Jeong, S.J.; Lee, K.W.; Kim, J.H. Characterization of glutamate decarboxylase (GAD) from Lactobacillus sakei A156 isolated from Jeot-gal (2015), J. Microbiol. Biotechnol., 25, 696-703 .
Organisms: Latilactobacillus sakei, Latilactobacillus sakei A156
Protein: A0A0D3R1A0 (isolated from Jeot-gal, a Korean fermented seafood) [Latilactobacillus sakei, Latilactobacillus sakei A156]
Natural substrates and products: L-glutamate -> 4-aminobutanoate + CO2 [Latilactobacillus sakei, Latilactobacillus sakei A156]
Substrates and products: enzyme activity determination by GABase assay, overview [Latilactobacillus sakei, Latilactobacillus sakei A156]
Cofactors: pyridoxal 5'-phosphate (the GAD from Lactobacillus sakei strain A156 contains a highly conserved catalytic domain that belongs to the pyridoxal 5'-phosphate-dependent decarboxylase superfamily. The domain includes a lysine residue essential for pyridoxal 5'-phosphate binding, designated as PLP lysine) [Latilactobacillus sakei]
Metals and ions: CaCl2 (activates to 113% activity at 2 mM) [Latilactobacillus sakei]; CoCl2 (activates to 118% activity at 2 mM) [Latilactobacillus sakei]; MnCl2 (activates to 152% activity at 2 mM) [Latilactobacillus sakei]; ZnCl2 (activates to 115% activity at 2 mM) [Latilactobacillus sakei]
Inhibitors (-): (NH4)2SO4 (92% inhibition at 2 mM) [Latilactobacillus sakei]; AgNO3 (79% inhibition at 2 mM) [Latilactobacillus sakei]; MgCl2 (84% inhibition at 2 mM) [Latilactobacillus sakei]
KM: 16 mM for L-glutamate (pH 4.5, 37°C, recombinant His-tagged enzyme) [Latilactobacillus sakei]
Specific activity: Lactobacillus sakei strain A156 produces 15.81 mg GABA per ml culture supernatant as determined by GABase assay [Latilactobacillus sakei]
Function: evolution (the GAD from Lactobacillus sakei strain A156 contains a highly conserved catalytic domain that belongs to the pyridoxal 5'-phosphate-dependent decarboxylase superfamily. The domain includes a lysine residue essential for pyridoxal 5'-phosphate binding, designated as PLP lysine) [Latilactobacillus sakei]; physiological function (enzyme GAD is involved in the maintainence of the cellular pH near neutral values under the acidic environments and its role is especially important for lactic acid bacteria (LAB)) [Latilactobacillus sakei]
Subunits: x * 53540, sequence calculation, x * 54400, recombinant His-tagged enzyme, SDS-PAGE [Latilactobacillus sakei]
pH optimum: 5 (recombinant His-tagged enzyme) [Latilactobacillus sakei]
Temperature optimum: 55 °C (recombinant His-tagged enzyme) [Latilactobacillus sakei]
pI: 4.91 (sequence calculation) [Latilactobacillus sakei]
Cloning: gene gadB, DNA and amino acid sequence determination and analysis, sequence comparisons, operon structure of gadCB, RT-PCR expression analysis, recombinant expression of His-tagged enzyme in Escherichia coli strain BL21(DE3). The gadC gene is amplified from the genomic DNA by using a primer set based on gadC from Lactobacillus brevis strain ATCC 367 [Latilactobacillus sakei]
Purification: recombinant His-tagged enzyme from Escherichia coli strain BL21(DE3) by nickel affinity chromatography [Latilactobacillus sakei]
Application: food industry (Lactobacillus sakei strain A156 and its gadB gene might be useful when GABA-enriched foods are attempted to be produced, serving as a source of strain and gene) [Latilactobacillus sakei]
Names used: GAD [Latilactobacillus sakei]; GadB [Latilactobacillus sakei]

Lee, K.W.; Shim, J.M.; Yao, Z.; Kim, J.A.; Kim, H.J.; Kim, J.H. Characterization of a glutamate decarboxylase (GAD) from Enterococcus avium M5 isolated from Jeotgal, a Korean fermented seafood (2017), J. Microbiol. Biotechnol., 27, 1216-1222 .
Organisms: Enterococcus avium, Enterococcus avium M5
Protein: E0D5D7 (isolated from Jeot-gal, a Korean fermented seafood) [Enterococcus avium, Enterococcus avium M5]
Natural substrates and products: L-glutamate -> 4-aminobutanoate + CO2 [Enterococcus avium, Enterococcus avium M5]
Cofactors: pyridoxal 5'-phosphate (dependent on, inactive without) [Enterococcus avium]
Metals and ions: CaCl2 (activates to 124.3% activity at 2 mM) [Enterococcus avium]; MnCl2 (activates to 116.4% activity at 2 mM) [Enterococcus avium]
Inhibitors (-): AgNO3 (44.4% inhibition at 2 mM) [Enterococcus avium]; CuSO4 (56.8% inhibition at 2 mM) [Enterococcus avium]
KM: 3.26 mM for L-glutamate (pH 5.5, 45°C, recombinant His-tagged enzyme) [Enterococcus avium]
Specific activity: strain M5 produces 18.47 mg/ml GABA when incubated for 48 h at 37°C in MRS broth with 3% w/v monosodium L-glutamate [Enterococcus avium]
Source tissue: strain M5 produces 18.47 mg/ml GABA when incubated for 48 h at 37°C in MRS broth with 3% w/v monosodium L-glutamate. Strain M5 secretes a lot of GABA when grown on MRS medium with monosodium L-glutamate [Enterococcus avium]
Subunits: x * 53755, sequence calculation, x * 53000, recombinant His-tagged enzyme, SDS-PAGE [Enterococcus avium]
pH optimum: 4.5 (recombinant His-tagged enzyme) [Enterococcus avium]
Temperature optimum: 55 °C (recombinant His-tagged enzyme) [Enterococcus avium]
pI: 5 (sequence calculation) [Enterococcus avium]
Cloning: gene gadB, DNA and amino acid sequence determination and analysis, sequence comparisons and phylogenetic tree, recombinant overexpression of His-tagged enzyme in Escherichia coli strain BL21(DE3) [Enterococcus avium]
Purification: recombinant His-tagged enzyme from Escherichia coli strain BL21(DE3) by nickel affinity chromatography [Enterococcus avium]
Application: food industry (Enterococcus avium strain M5 and its gadB gene might be useful when GABA-enriched foods are attempted to be produced, serving as a source of strain and gene) [Enterococcus avium]
Names used: GAD [Enterococcus avium]; GadB [Enterococcus avium]

Tajabadi, N.; Baradaran, A.; Ebrahimpour, A.; Rahim, R.A.; Bakar, F.A.; Manap, M.Y.; Mohammed, A.S.; Saari, N. Overexpression and optimization of glutamate decarboxylase in Lactobacillus plantarum Taj-Apis362 for high gamma-aminobutyric acid production (2015), Microb. Biotechnol., 8, 623-632 .
Organisms: Lactiplantibacillus plantarum, Lactiplantibacillus plantarum Taj-Apis362
Protein: gadB (W0P1N8) [Lactiplantibacillus plantarum, Lactiplantibacillus plantarum Taj-Apis362]
Natural substrates and products: L-glutamate -> 4-aminobutanoate + CO2 [Lactiplantibacillus plantarum, Lactiplantibacillus plantarum Taj-Apis362]
Cofactors: pyridoxal 5'-phosphate [Lactiplantibacillus plantarum]
Variants: the optimal fermentation conditions for GABA production from recombinant Lactobacillus plantarum strain overexpressing the Lactobacillus plantarum enzyme using response surface methodology are a glutamic acid concentration of 497.973 mM, temperature 36°C, pH 5.31, and time 60 h. Under these conditions, maximum GABA concentration obtained is 11.09 mM. GAD activity of the cell extract released by the recombinant strain (167.2 units/ml/min) is sevenfold greater than the GAD activity of wild-type cells (23.5 units/ml/min). Modelling of recombinant enzyme production, overview [Lactiplantibacillus plantarum]
Subunits: x * 53000, recombinant His-tagged enzyme, SDS-PAGE [Lactiplantibacillus plantarum]
pH optimum: 5 (assay at) [Lactiplantibacillus plantarum]
Temperature optimum: 37 °C (assay at) [Lactiplantibacillus plantarum]
Cloning: gene gad, DNA and amino acid sequence determimation and analysis, sequence comparisons, recombinant overexpression in Lactobacillus plantarum strain Taj-Apis362 [Lactiplantibacillus plantarum]
Application: food industry (the recombinant Lactobacillus plantarum strain overexpressing the Lactobacillus plantarum enzyme can be used as a starter culture for direct incorporation into a food system during fermentation for production of GABA-rich products) [Lactiplantibacillus plantarum]
Names used: GAD [Lactiplantibacillus plantarum]; LbGAD [Lactiplantibacillus plantarum]

Choi, J.W.; Yim, S.S.; Lee, S.H.; Kang, T.J.; Park, S.J.; Jeong, K.J. Enhanced production of gamma-aminobutyrate (GABA) in recombinant Corynebacterium glutamicum by expressing glutamate decarboxylase active in expanded pH range (2015), Microb. Cell Fact., 14, 21 .
Organisms: Escherichia coli
Natural substrates and products: L-glutamate -> 4-aminobutanoate + CO2
Cofactors: pyridoxal 5'-phosphate
Variants: Corynebacterium glutamicum, the major L-glutamate producing microorganism, has been engineered to achieve direct fermentative production of GABA from glucose, method optimization, overview. In the fed-batch cultivation at pH 5.0, which is not preferable condition for cell growth, much less glutamate might be synthesized, which results in much lower production of GABA compared with that of pH 6.0. In the culture at pH 6.0, increased GAD activity can be balanced for glutamate synthesis to result in high-level production of GABA of up to 38.6 g/l. Corynebacterium glutamicum expressing Escherichia coli GAD mutant under the strong PH36 promoter produces GABA to the concentration of 5.89 g/l in GP1 medium at pH 7.0, which is 17fold higher than that obtained by Corynebacterium glutamicum expressing wild-type Escherichia coli GAD in the same condition (0.34 g/l). Optimized fed-batch culture of Corynebacterium glutamicum expressing Escherichia coli GAD mutant in GP1 medium containing 0.05 mg/l of biotin at pH 6.0, 30°C, results in the highest GABA concentration of 38.6 g/l with the productivity of 0.536 g/l/h
pH optimum: 4 (about)
Temperature optimum: 30 °C (assay at)
Cloning: gene gadB, recombinnat enzyme expression in Corynebacterium glutamicum, evaluation of PH36, PI16, and PL26 promoters for optimal expression and different pH value for engineered cultures